Organism: Methanococcus maripaludis (strain C6 / ATCC BAA-1332)

Sub-pathway: biotin from 7,8-diaminononanoate
Step 2 of 2: Biotin synthase, gene bioB (MmarC6_1435), UniProt A9AA75, EC 2.8.1.6
  (4R,5S)-dethiobiotin + (sulfur carrier)-SH + 2 reduced [2Fe-2S]-[ferredoxin] + 2 S-adenosyl-L-methionine = (sulfur carrier)-H + biotin + 2 5'-deoxyadenosine + 2 L-methionine + 2 oxidized [2Fe-2S]-[ferredoxin] [RHEA:22060]
  Cofactors: [4Fe-4S] cluster, [2Fe-2S] cluster
  Evidence for the pathway: by sequence model

Pathway: biotin biosynthesis (cofactor biosynthesis) in Methanococcus maripaludis (strain C6 / ATCC BAA-1332).
